A human disease entry

[Genes]
- (PNDM1) GCK (glucokinase)
- (PNDM2) KCNJ11 (potassium inwardly rectifying channel subfamily J member 11)
- (PNDM3) ABCC8 (ATP binding cassette subfamily C member 8)
- (PNDM4) INS (insulin)
- (PAGEN1) PDX1 (pancreatic and duodenal homeobox 1)
- (PACA) PTF1A (pancreas associated transcription factor 1a)
- (IPEX) FOXP3 (forkhead box P3)
- (NDH) GLIS3 (GLIS family zinc finger 3)

[Pathways]
- Insulin secretion (hsa04911)
- Insulin resistance (hsa04931)

[Networks]
- Hormone/cytokine signaling (nt06325)

The disease described above: Permanent neonatal diabetes mellitus
KEGG disease H00512
Category: Endocrine and metabolic disease

Neonatal diabetes mellitus (NDM), which is a monogenic form of diabetes, is a heterogeneous group of disorders characterized by hyperglycemia in the first 6 months of life. NDM is categorized into transient (TNDM) and permanent (PNDM). In the case of PNDM, the condition does not resolve over time. The most frequent causes of PNDM are heterozygous mutations in the KCNJ11, INS and ABCC8 genes that play a critical role in insulin secretion from pancreatic beta-cells. The responsible genes remain unknown in up to 40% of patients.

[Classification]
- Human diseases in ICD-11 classification > 19 Certain conditions originating in the perinatal period > Transitory endocrine or metabolic disorders specific to fetus or newborn > KB60  Transitory disorders of carbohydrate metabolism specific to fetus or newborn
- Pathway-based classification of diseases > Endocrine system > nt06325  Hormone/cytokine signaling

[Cross-references]
- ICD-11: KB60.2Y
- MeSH: C563424 C563425 C563796
- OMIM: 606176 618856 618857 618858 260370 609069 304790 610199

[References]
- Polak M and Cave H. Neonatal diabetes mellitus: a disease linked to multiple mechanisms. Orphanet J Rare Dis 2:12 (2007) doi:10.1186/1750-1172-2-12
- Rubio-Cabezas O et al. Permanent neonatal diabetes mellitus--the importance of diabetes differential diagnosis in neonates and infants. Eur J Clin Invest 41:323-33 (2011) doi:10.1111/j.1365-2362.2010.02409.x
- Njolstad PR et al. Neonatal diabetes mellitus due to complete glucokinase deficiency. N Engl J Med 344:1588-92 (2001) PMID:11372010 [GCK]
- Gloyn AL et al. Activating mutations in the gene encoding the ATP-sensitive potassium-channel subunit Kir6.2 and permanent neonatal diabetes. N Engl J Med 350:1838-49 (2004) PMID:15115830 [KCNJ11]
- Proks P et al. A heterozygous activating mutation in the sulphonylurea receptor SUR1 (ABCC8) causes neonatal diabetes. Hum Mol Genet 15:1793-800 (2006) PMID:16613899 [ABCC8]
- Stoy J et al. Insulin gene mutations as a cause of permanent neonatal diabetes. Proc Natl Acad Sci U S A 104:15040-4 (2007) PMID:17855560 [INS]
- Nicolino M et al. A novel hypomorphic PDX1 mutation responsible for permanent neonatal diabetes with subclinical exocrine deficiency. Diabetes 59:733-40 (2010) PMID:20009086 [PDX1]
- Sellick GS et al. Mutations in PTF1A cause pancreatic and cerebellar agenesis. Nat Genet 36:1301-5 (2004) PMID:15543146 [PTF1A]
- Bacchetta R et al. Defective regulatory and effector T cell functions in patients with FOXP3 mutations. J Clin Invest 116:1713-22 (2006) PMID:16741580 [FOXP3]
- Senee V et al. Mutations in GLIS3 are responsible for a rare syndrome with neonatal diabetes mellitus and congenital hypothyroidism. Nat Genet 38:682-7 (2006) PMID:16715098 [GLIS3]
